Regulon: GntR1 regulon
Species: Leuconostoc mesenteroides subsp. mesenteroides ATCC 8293
Database: RegPrecise 3
Biological process: Gluconate utilization
Effector: Gluconate
Regulator family: RpiR
Regulator locus tag: LEUM_0550
Regulog: GntR1 - Lactobacillaceae
Regulator type: Transcription factor
Size: 4 genes in 2 operons
Method: comparative genomics reconstruction; positions are relative to the first gene's start codon

Regulated operons:
- gntR1. Sites: TATGAAAATAATTTACACA at -83 (score 6.1); ATTGAAAATTGTTTTCTAA at -51 (score 5.1). Genes: gntR1 (LEUM_0550): Gluconate utilization transcriptional regulator GntR1, RpiR family.
- gntZ-gntK-gntP. Sites: TTAGAAAACAATTTTCAAT at -97 (score 5.1); TGTGTAAATTATTTTCATA at -65 (score 6.1). Genes: gntZ (LEUM_0551): 6-phosphogluconate dehydrogenase, decarboxylating (EC 1.1.1.44); gntK (LEUM_0552): Gluconokinase (EC 2.7.1.12); gntP (LEUM_0553): H+/gluconate symporter related permease.
